Operon: symE
Organism: Escherichia coli K-12 MG1655
Source: RegulonDB 14.5
Location: 4579499-4579840, reverse strand
Promoter sequences: the transcription start is the capital letter

Genes in order:
1. symE (b4347): nucleoid-associated protein SymE

Transcription units:
- symE, from promoter symEp (sigma70), start -77 from symE, sequence ttgcccattttattctatttttagctggactttccccatatttactgatgatatatacagGtatttagcgcggtgcggatg; repressed by LexA, SymR. Strong evidence, PMID 10760155.
